Organism: Oryza sativa subsp. japonica (Rice)

Member: Deoxyhypusine hydroxylase-A, gene Os12g0163300, UniProt Q2QXB3, EC 1.14.99.29
  [eIF5A protein]-deoxyhypusine + AH2 + O2 = [eIF5A protein]-hypusine + A + H2O [RHEA:14101]
  Cofactors: Fe(2+)
  Function: Catalyzes the hydroxylation of the N(6)-(4-aminobutyl)-L-lysine intermediate to form hypusine, an essential post-translational modification only found in mature eIF-5A factor.
  Evidence for the pathway: by sequence model
Member: Deoxyhypusine hydroxylase-B, gene Os12g0626100, UniProt Q2QLW3, EC 1.14.99.29
  [eIF5A protein]-deoxyhypusine + AH2 + O2 = [eIF5A protein]-hypusine + A + H2O [RHEA:14101]
  Cofactors: Fe(2+)
  Evidence for the pathway: by sequence model

Pathway: eIF5A hypusination (protein modification) in Oryza sativa subsp. japonica (Rice).
